Oxidative Stress Signaling Mediated Pathogenesis of Diabetic Cardiomyopathy
Oxidative Stress Signaling Mediated Pathogenesis of Diabetic Cardiomyopathy. Zhaobing Tang, et al. Oxid Med Cell Longev. 2022;2022:5913374. PMC8800599, F1

(a) ROS can dissociate the Nrf2/Keap1 complex in the cytoplasm; then, the Nrf2 translocates into the nucleus, acting on downstream antioxidant genes and alleviating OS damage. (b) ROS activates the NF-κB-mediated inflammatory signaling pathway, exacerbating cardiac OS damage. Meanwhile, activated Nrf2 causes a feedback inhibition of NF-κB pathway. (c) Upregulation of SIRT1 suppresses ROS generation and alleviates OS damage through antioxidant enzymes (GSH-Px and SOD) and PCG-1A/HO-1 pathway.

Possible Homo sapiens genes, matched automatically to the figure's text: IK, NLRP3, KEAP1
Possible Mus musculus genes, matched automatically to the figure's text: Ik, Nlrp3, Os, Keap1
